3D-BaseModel +Noise+Adaptation-PLOS2012.ode (SBML model, repository matthiaskoenig/sbmlutils)

XPP model
This model was converted from XPP ode format to SBML using sbmlutils-0.1.5a6.
# from Rho and Prescott, PLoS Comput Biol 2012 # to be run in XPP # 2-D model plus noise (to get oscillations near the bifurcation) and adaptation (to getting bursting) (see Figs 3-5)
# DIFFERENTIAL EQUATIONS
dv/dt = (Istim+sqrt(Qi)*ni-gna*minf(V)*(V-Vna)-gk*w*(V-VK)-gl*(V-Vl)-gadapt*z*(v-VK))/cap dw/dt = phi_w*(winf(V)-w)/tauw(V) dz/dt = (1/(1+exp((beta_z-v)/gamma_z))-z)/tauz
# TO IMPLEMENT NOISE wiener ni param Qi=1 # noise amplitude is adjusted by varying Qi. Remove noise by setting to 0
# FUNCTIONS AND PARAMETERS
minf(v)=.5*(1+tanh((v-beta_m)/gamma_m)) winf(v)=.5*(1+tanh((v-beta_w)/gamma_w))
tauw(v)=1/cosh((v-beta_w)/(2*gamma_w))
param Istim=0 param vna=50,vk=-100,vl=-70 param gk=20,gl=2,gna=20 param beta_m=-1.2,gamma_m=18 param beta_w=-13,gamma_w=10 # beta_w = -21 for transient spiking; beta_w = -13 for repetitive spiking param phi_w=.15 param cap=2
param gadapt=0.5,tauz=300,beta_z=0,gamma_z=4 # this implements a spike-dependent form of adaptation... activated only as V crosses 0 mV
# INITIAL CONDITIONS V(0)=-70 w(0)=0.000025 z(0)=0
# ALWAYS USE EULER! - Actually this is only true for noise @ total=10000,dt=.05,xlo=-100,xhi=60,ylo=-.125,yhi=.6,xp=v,yp=w @ meth=euler @ MAXSTOR=1000000,bounds=10000
done
This file has been produced by sbmlutils.
Copyright © 2017 Matthias Koenig
Redistribution and use of any part of this model, with or without modification, are permitted provided that the following conditions are met:
Redistributions of this SBML file must retain the above copyright notice, this list of conditions and the following disclaimer.
Redistributions in a different form must reproduce the above copyright notice, this list of conditions and the following disclaimer in the documentation and/or other materials provided with the distribution.


Rules and equations
- d(v)/dt = (istim + sqrt(qi) * ni - gna * minf(v, beta_m, gamma_m) * (v - vna) - gk * w * (v - vk) - gl * (v - vl) - gadapt * z * (v - vk)) / cap
- d(w)/dt = phi_w * (winf(v, beta_w, gamma_w) - w) / tauw(v, beta_w, gamma_w)
- d(z)/dt = (1 / (1 + exp((beta_z - v) / gamma_z)) - z) / tauz
- t = time

Functions
- max(x, y) = {x if x > y; otherwise y}
- min(x, y) = {x if x < y; otherwise y}
- heav(x) = {0 if x < 0; 0.5 if x = 0; 1 if x > 0; otherwise 0}
- mod(x, y) = {x - y * ceiling(x / y) if x < 0 xor y < 0; otherwise x - y * floor(x / y)}
- minf(v, beta_m, gamma_m) = 0.5 * (1 + tanh((v - beta_m) / gamma_m))
- winf(v, beta_w, gamma_w) = 0.5 * (1 + tanh((v - beta_w) / gamma_w))
- tauw(v, beta_w, gamma_w) = 1 / cosh((v - beta_w) / (2 * gamma_w))

Parameters
ni = 0; qi (qi = 1) = 1; istim (istim = 0) = 0; vna (vna = 50) = 50; vk (vk = -100) = -100; vl (vl = -70) = -70; gk (gk = 20) = 20; gl (gl = 2) = 2; gna (gna = 20) = 20; beta_m (beta_m = -1.2) = -1.2; gamma_m (gamma_m = 18) = 18; beta_w (beta_w = -13) = -13
gamma_w (gamma_w = 10) = 10; phi_w (phi_w = .15) = 0.15; cap (cap = 2) = 2; gadapt (gadapt = 0.5) = 0.5; tauz (tauz = 300) = 300; beta_z (beta_z = 0) = 0; gamma_z (gamma_z = 4) = 4; v (v = -70) = -70; w (w = 0.000025) = 2.5e-05; z (z = 0) = 0